Organism: Dianthus caryophyllus (Carnation) (Clove pink)

Sub-pathway: pyruvate from D-glyceraldehyde 3-phosphate
Step 1 of 5: Glyceraldehyde-3-phosphate dehydrogenase, cytosolic, gene GAPC, UniProt P34921, EC 1.2.1.12
  D-glyceraldehyde 3-phosphate + phosphate + NAD(+) = (2R)-3-phospho-glyceroyl phosphate + NADH + H(+) [RHEA:10300]
  Location: Cytoplasm
  Function: Key enzyme in glycolysis that catalyzes the first step of the pathway by converting D-glyceraldehyde 3-phosphate (G3P) into 3-phospho-D-glyceroyl phosphate. Essential for the maintenance of cellular ATP levels and carbohydrate metabolism (By similarity).

Pathway: glycolysis (carbohydrate degradation) in Dianthus caryophyllus (Carnation) (Clove pink).
